Olfr1290 (MGI:MGI:3031124)
GO-CAM causal activity model. Organism: Mus musculus.

Annotated activities:
- Or4k42 acts causally upstream of or within G protein-coupled receptor signaling pathway [PMID 14611657]
- Or4k42 acts causally upstream of or within sensory perception of smell [PMID 14611657]
- Or4k42 has olfactory receptor activity [PMID 14611657]
Other statements:
- Or4k42 (located in membrane) [PMID 14611657]